Hfe effect on hepcidin production
Mus musculus pathway, WikiPathways WP3673
Classified as: regulatory pathway; iron homeostasis pathway

Hfe, the mouse equivalent of the human hemochromatosis gene, is known to promote expression of hepcidin, a gene product that inhibits iron absorption, but it is not fully clear how it does this, or at which point Hfe interacts with the cycle(Hfe could be acting on the interaction at points A,B, or C). Hfe, as well as Tmprss6, another gene product, are used in the regulation of systemic iron homeostasis. Evidence obtained from gene testing on mice seems to indicate that Hfe inhibits Tmprss6, which is known to be an inhibitor of Hjv, a gene product that augments BMP/SMAD signaling for the production of hepcidin. Alternatively, Hfe may promote Bmp/Smad signaling by HJV, or by promoting signaling at a point past where Tmprss6 inhibits HJV.

Steps of the pathway (the order is not curated; it follows the arrows of the diagram):
1. Bmp6 -> Hfe2 (Hjv)
2. Hfe2 (Hjv) drives transcription or translation of (Hamp, Smad7, Id1) (promoted by Hfe)
3. Hfe -| Tmprss6
4. Tmprss6 -| Hfe2 (Hjv)
5. Hfe -> Hfe2 (Hjv)

Gene products (7): Hfe, Tmprss6, Hjv, Hamp, Bmp6, Smad7, Id1

Diagram labels: Label
Notes on components:
- Hamp: Hepcidin. Inhibits iron absorbtion
References:
- Karin E. Finberg et al. (2011) Tmprss6 is a genetic modifier of the Hfe-hemochromatosis phenotype in mice NIH. PMID 21355094